Organism: Escherichia coli K-12
Cofactors: Fe2+
EC: 1.14.11.33

Reactions catalysed:
1-Ethyladenine + Oxoglutaric acid + Oxygen => Adenine + Carbon dioxide + Acetaldehyde + Succinic acid

Function:
Dioxygenase that repairs alkylated DNA and RNA containing 3-methylcytosine or 1-methyladenine by oxidative demethylation. Has highest activity towards 3-methylcytosine. Has lower activity towards alkylated DNA containing ethenoadenine, and no detectable activity towards 1-methylguanine or 3-methylthymine. Accepts double-stranded and single-stranded substrates. Requires molecular oxygen, alpha-ketoglutarate and iron. Provides extensive resistance to alkylating agents such as MMS and DMS (SN2 agents), but not to MMNG and MNU (SN1 agents). Dioxygenase that repairs alkylated DNA and RNA containing 3-methylcytosine or 1-methyladenine by oxidative demethylation. Has highest activity towards 3-methylcytosine. Has lower activity towards alkylated DNA containing ethenoadenine, and no detectable activity towards 1-methylguanine or 3-methylthymine. Accepts double-stranded and single-stranded substrates. Requires molecular oxygen, alpha-ketoglutarate and iron. Provides extensive resistance to alkylating agents such as MMS and DMS (SN2 agents), but not to MMNG and MNU (SN1 agents)..

Enzyme or complex: AlkB repair system for alkylated DNA and RNA (Alpha-ketoglutarate-dependent dioxygenase AlkB, alkB, UniProt P05050)